EC 3.4.22.70: sortase A (BRENDA) (part 4 of 4)
Reaction: The enzyme catalyses a cell wall sorting reaction in which a surface protein with a sorting signal containing a LPXTG motif is cleaved between the Thr and Gly residue. The resulting threonine carboxyl end of the protein is covalently attached to a pentaglycine cross-bridge of peptidoglycan.

Schmohl, L.; Wagner, F.R.; Schuemann, M.; Krause, E.; Schwarzer, D. Semisynthesis and initial characterization of sortase A mutants containing selenocysteine and homocysteine (2015), Bioorg. Med. Chem., 23, 2883-2889.
Organisms: Staphylococcus aureus
Natural substrates and products: the bacterial transpeptidase sortase A catalyzes the chemoselective ligation of peptides and proteins. During catalysis sortase A cleaves the conserved Leu-Pro-X-Thr-Gly sorting motif at the Thr residue under concomitant thioester formation at active site Cys184
Substrates and products: Abz-LPKTGK(Dnp)KK + GGGWW -> Abz-LPKTGGGWW + GK(Dnp)KK (substrate peptide 1 (Abz-LPKTGK(Dnp)KK) and acceptor peptide 2 (GGGWW)); Dns-LPKTGGRR + GGGWW -> Dns-LPKTGGGWW + GGRR (dansyl-labeled Dns-LPKTGGRR substrate peptide and acceptor peptide 2 (GGGWW))
Inhibitors (-): iodoacetamide (active site Cys184 of sortase A can be alkylated by iodoacetamide resulting in irreversible modified enzyme. The selenol and thiol of mutant Sec-sortase and mutant Hcy-sortase are sensitive to alkylation as well)
Function: during catalysis sortase A cleaves the conserved Leu-Pro-X-Thr-Gly sorting motif at the Thr residue under concomitant thioester formation at active site Cys184, mechanism, overview
Variants: C184A (site-directed mutagenesis); C184Hcy (site-directed mutagenesis, generation of a sortase mutant with Cys184 replaced by homocysteine (Hcy). Mutant Hcy-sortase is a poor catalyst with less than 1% of wild-type activity. The sensitivity of the active site nucleophiles towards an alkylation reagent correlates with the pKa values of the mutated residues); C184Sec (site-directed mutagenesis, generation of a sortase mutant with Cys184 replaced by selenocysteine (Sec). Mutant Sec-sortase shows a moderate 2-3fold reduction in catalytic activity. The sensitivity of the active site nucleophiles towards an alkylation reagent correlates with the pKa values of the mutated residues. The pH-profile of mutant Sec-sortase is shifted to more acidic conditions when compared to the wild-type enzyme)
pH optimum: 7.5 (mutant Sec-sortase enzyme); 8.5-9 (wild-type enzyme)
pH range: 5.5-9.5 (mutant Sec-sortase enzyme, activity range, profile overview); 6.5-11 (wild-type enzyme, activity range, profile overview)
Temperature optimum: 25 °C (assay at)
Cloning: recombinant expression of His-tagged wild-type and mutant enzymes in Escherichia coli strain BL21(DE3)
Purification: recombinant His-tagged wild-type and mutant enzymes from Escherichia coli strain BL21(DE3) by nickel affinity chromaatography and dialysis
Application: analysis (semisynthetic active site mutant enzymes containing selenocysteine and homocysteine might represent useful tools for further biochemical investigations and engineering approaches of sortases A); biotechnology (the bacterial transpeptidase sortase A is a well-established tool in protein chemistry and catalyzes the chemoselective ligation of peptides and proteins); synthesis (the bacterial transpeptidase sortase A is a well-established tool in protein chemistry and catalyzes the chemoselective ligation of peptides and proteins)

Chen, F.; Liu, B.; Wang, D.; Wang, L.; Deng, X.; Bi, C.; Xiong, Y.; Wu, Q.; Cui, Y.; Zhang, Y.; Li, X.; Wang, Y.; Liu, B.; Cao, Y. Role of sortase A in the pathogenesis of Staphylococcus aureus-induced mastitis in mice (2014), FEMS Microbiol. Lett., 351, 95-103.
Organisms: Staphylococcus aureus, Staphylococcus aureus Newman D2C
Protein: gene srtA [Staphylococcus aureus, Staphylococcus aureus Newman D2C]
Function: malfunction (deficiency of srtA impairs the release of pro-inflammatory cytokines in Staphylococcus aureus-induced mastitis. A DEKTASrtA mutant strain attenuates the inflammatory reaction in the mammary tissue of mice compared with wild-type Staphylococcus aureus challenge. The enzyme mutant strain impairs the induction of pro-inflammatory cytokines such as tumor necrosis factor-alpha, interleukin-1beta, and interleukin-6, the mutant strain blocks the activation of nuclear factor kappaB and mitogen-activated protein kinases by attenuating the degradation and phosphorylation of signaling pathway molecules such as IkappaBalpha, p65 and p38.) [Staphylococcus aureus]; physiological function (sortase A is a key virulence factor in the pathogenesis of Staphylococcus aureus-induced mastitis in mice, overview) [Staphylococcus aureus]
Variants: construction of a mutant strain, DELTASrtA [Staphylococcus aureus]
Cloning: gene srtA [Staphylococcus aureus]
Names used: SrtA [Staphylococcus aureus]

Wang, J.; Zou, L.L.; Li, A.X. Construction of a Streptococcus iniae sortase A mutant and evaluation of its potential as an attenuated modified live vaccine in Nile tilapia (Oreochromis niloticus) (2014), Fish Shellfish Immunol., 40, 392-398.
Organisms: Streptococcus iniae, Streptococcus iniae TBY-1
Protein: DQ08_04880 (M1L099) (gene srtA) [Streptococcus iniae, Streptococcus iniae TBY-1]
Function: malfunction (the deletion of sortase A affects the virulence and infectious capacity of Streptococcus iniae) [Streptococcus iniae]
Localisation: cell wall [Streptococcus iniae]
Variants: construction of the mutant strain TBY-1DELTAsrtA via allelic exchange mutagenesis. The mutant strain has a lower survival capacity in healthy tilapia host blood and it is less virulent than the wild-type strain in tilapia [Streptococcus iniae]
Cloning: gene srtA, DNA and amino acid sequence determination and analysis, sequence comparisons and phylogenetic tree [Streptococcus iniae]
Application: medicine (the mutant strain TBY-1DELTAsrtA is used as a live vaccine, which is administered via intraperitoneal injection. It provides the relative percent survival value of 95.5% in Nile tilapia, thereby demonstrating its high potential as an effective attenuated live vaccine candidate) [Streptococcus iniae]

Jia, X.; Kwon, S.; Wang, C.I.; Huang, Y.H.; Chan, L.Y.; Tan, C.C.; Rosengren, K.J.; Mulvenna, J.P.; Schroeder, C.I.; Craik, D.J. Semienzymatic cyclization of disulfide-rich peptides using sortase A (2014), J. Biol. Chem., 289, 6627-6638.
Organisms: Staphylococcus aureus
Natural substrates and products: the enzyme recognizes a 5-residue sequence motif, LPXTG, and cleaves the peptide bond between the Thr and Gly residues, forming an acyl enzyme intermediate between a cysteine at the active site of SrtA and the carboxylate at the truncated C-terminus of the substrate
Substrates and products: semienzymatic cyclization of disulfide-rich peptides using sortase A, including the cyclotide kalata B1, alpha-conotoxin Vc1.1, and sunflower trypsin inhibitor 1, without the need for a thioester linker and using Fmoc chemistry, NMR spectral structure analysis, overview
Metals and ions: Ca2+ (required)
pH optimum: 7.5 (assay at)
Temperature optimum: 37 °C (assay at)
Cloning: gene srtA, recombinant expression of His6-tagged enzyme catalytic domain, comprising residues 60-206, in Escherichia coli strain BL21(DE3)
Purification: recombinant His6-tagged enzyme catalytic domain from Escherichia coli strain BL21(DE3) by immobilized metal affinity chromatograph
Application: synthesis (semienzymatic cyclization of disulfide-rich peptides using sortase A, overview)
Names used: SrtA

Kappel, K.; Wereszczynski, J.; Clubb, R.T.; McCammon, J.A. The binding mechanism, multiple binding modes, and allosteric regulation of Staphylococcus aureus sortase A probed by molecular dynamics simulations (2012), Protein Sci., 21, 1858-1871.
Organisms: Staphylococcus aureus
Protein: Q95446
Function: binding mechanism is a conformational selection followed by induced fit, and allosteric regulation of the enzyme, molecular dynamics simulations of the enzyme in apo state and when bound to an LPATG sorting signal, which adopts multiple metastable states, overview. The first and the second substrate binding sites are proposed to be located on opposing faces of the protein. The active sites of all sortases contain a conserved catalytic triad that consists of residues H120, C184, and R197. NMR SrtA structure covalently bound to a modified sorting signal, binding conformations, overview
Crystal structure: wild-type enzyme SrtA apo and mutant enzyme C184A bound to LPETG peptide sequence, crystal structure analysis
Names used: sortase A; SrtA

Kuropka, B.; Royla, N.; Freund, C.; Krause, E. Sortase A mediated site-specific immobilization for identification of protein interactions in affinity purification-mass spectrometry experiments (2015), Proteomics, 15, 1230-1234.
Organisms: Staphylococcus aureus
Function: sortase A mediates site-specific immobilization for identification of protein interactions in affinity purification-mass spectrometry experiments, overview
Application: sortase A mediates site-specific immobilization for identification of protein interactions in affinity purification-mass spectrometry experiments, overview. the enzyme is used for proteins or peptide baits with a C-terminal LPXTG recognition motif that are covalently immobilized to beads carrying an oligoglycine peptide (nucleophile). Tryptic on-bead digestion and spike-in of a heavy isotope labeled reference peptide (13C515N1-Val) allows for the absolute quantification of immobilized peptide or protein by MALDI-MS, method overview